dihydroxyacetone (Homo sapiens): relations recorded in HumanCyc
The pairs below are inferred automatically from reactions and complexes. Any citations are for those, not for the pair itself.

dihydroxyacetone is used to produce glycerone phosphate(2-) [PMID 1730777, 3042787].